6 reactions in ModelSEED biochemistry, ordered through shared intermediates.

1. R05247 (rxn03561): NADH + O2 + H+ + p-Cumate => NAD + cis-2,3-Dihydroxy-2,3-dihydro-p-cumate. EC 1.13.11.-, 1.14.12.-, 1.14.12.25
2. cis-2,3-dihydroxy-2,3-dihydro-p-cumate:NAD+ oxidoreductase (rxn03555): NAD + cis-2,3-Dihydroxy-2,3-dihydro-p-cumate <=> NADH + H+ + 2,3-Dihydroxy-p-cumate. EC 1.3.1.58
3. R05248 (rxn03562): O2 + 2,3-Dihydroxy-p-cumate => H+ + 2-Hydroxy-3-carboxy-6-oxo-7-methylocta-2,4-dienoate. EC 1.13.11.-
4. 2-Hydroxy-3-carboxy-6-oxo-7-methylocta-2,4-dienoate carboxy-lyase (rxn03678): H+ + 2-Hydroxy-3-carboxy-6-oxo-7-methylocta-2,4-dienoate => CO2 + 2-Hydroxy-6-oxo-7-methylocta-2,4-dienoate. EC 4.1.1.-
5. RXN-668.c (rxn24185): H2O + 2-Hydroxy-6-oxo-7-methylocta-2,4-dienoate => H+ + Isobutyrate + 2-keto-4-pentenoate. EC 3.7.1.-; dG'0 -16.8 +/- 0.6 kcal/mol (eQuilibrator)
6. unnamed reaction (rxn44939): H2O + 2-Hydroxy-6-oxo-7-methylocta-2,4-dienoate => H+ + Isobutyrate + (2Z)-2-hydroxypenta-2,4-dienoate. dG'0 -12.3 +/- 0.6 kcal/mol (eQuilibrator)

Name of this MetaCyc pathway: p-cumate degradation to 2-hydroxypentadienoate
Classes: Aromatic Compound Degradation; Degradation/Utilization/Assimilation
Contained in: p-cumate degradation; p-cymene degradation